# FnrN regulon

Organism: Sphingobium japonicum UT26S
Source: RegPrecise 3
Regulator type: Transcription factor
Regulation mode: activator (repressor)
Size: 10 genes in 3 operons
Method: comparative genomics reconstruction; positions are relative to the first gene's start codon

Regulated operons:
- fnrN. Site: GATTTGATCTGGCGCAAAAG at 10 (score 4.6). Genes: fnrN (SJA_C2-00660): Nitrogen fixation and oxygen response transcriptional regulator FnrN, Crp family.
- ompW. Sites: ACATTGAGCCAGGTCAAATT at -103 (score 5.4); CGGTTGCGCGGGATCAATGC at -81 (score 4.5). Genes: ompW (SJA_C2-00650): Outer membrane protein W precursor.
- ccoN-ccoO-ccoQ-ccoP-ccoG-ccoH-ccoI-ccoS. Site: GCTTTGACAGAGGTCAATGC at -74 (score 5.5). Genes: ccoN (SJA_C2-00670): Cytochrome c oxidase subunit CcoN (EC 1.9.3.1); ccoO (SJA_C2-00680): Cytochrome c oxidase subunit CcoO (EC 1.9.3.1); ccoQ (SJA_C2-00690): Cytochrome c oxidase subunit CcoQ (EC 1.9.3.1); ccoP (SJA_C2-00700): Cytochrome c oxidase subunit CcoP (EC 1.9.3.1); ccoG (SJA_C2-00710): Type cbb3 cytochrome oxidase biogenesis protein CcoG, involved in Cu oxidation; ccoH (SJA_C2-00720): Type cbb3 cytochrome oxidase biogenesis protein CcoH; ccoI (SJA_C2-00730): Type cbb3 cytochrome oxidase biogenesis protein CcoI; Copper-translocating P-type ATPase (EC 3.6.3.4); ccoS (SJA_C2-00740): Type cbb3 cytochrome oxidase biogenesis protein CcoS, involved in heme b insertion.

Biological process: Oxidative stress response; Nitrogen fixation
Effector: Oxygen
Regulator family: CRP
Regulator locus tag: SJA_C2-00660
Regulog: FnrN - Sphingomonadales
